ZNF827 (zinc finger protein 827)
Signalling relations curated in SPIKE. Organism: Homo sapiens.

Upstream: MYC inhibits (-) ZNF827 by transcription regulation. MYC putative target genes [Zeller 2006, PMID 17093053]